Reaction: 2 an oxidized adrenodoxin + pregnenolone + 4-methylpentanal + 2 H2O = (20R,22R)-20,22-dihydroxycholesterol + 2 H(+) + O2 + 2 a reduced  adrenodoxin
Mass and charge balanced.
Compounds:
- an oxidized adrenodoxin (MNXM1195; metacycM:Oxidized-adrenal-ferredoxins), Fe2S2*8, charge 2, SMILES [*][*][Fe+3]1([*][*])[S-2][Fe+3]([*][*])([*][*])[S-2]1
- pregnenolone (MNXM735193; chebi:16581), C21H32O2, charge 0, SMILES CC(=O)[C@H]1CC[C@H]2[C@@H]3CC=C4C[C@@H](O)CC[C@]4(C)[C@H]3CC[C@]12C
- 4-methylpentanal (MNXM992; chebi:17998), C6H12O, charge 0, SMILES CC(C)CCC=O
- H2O (WATER; mnx:WATER), H2O, charge 0, SMILES [H]O[H]
- (20R,22R)-20,22-dihydroxycholesterol (MNXM1200; chebi:1294), C27H46O3, charge 0, SMILES CC(C)CC[C@@H](O)[C@](C)(O)[C@H]1CC[C@H]2[C@@H]3CC=C4C[C@@H](O)CC[C@]4(C)[C@H]3CC[C@]12C
- H(+) (MNXM1; mnx:PROTON), H, charge 1, SMILES [H+]
- O2 (MNXM735438; chebi:15379), O2, charge 0, SMILES O=O
- a reduced  adrenodoxin (MNXM804; metacycM:Reduced-adrenal-ferredoxins), Fe2S2*8, charge 1, SMILES [*][*][Fe+2]1([*][*])[S-2][Fe+3]([*][*])([*][*])[S-2]1

The same reaction in each source database:
- KEGG: 20alpha,22beta-Dihydroxycholesterol + Oxygen + 2 Reduced adrenal ferredoxin + 2 H+ <=> 4-Methylpentanal + Pregnenolone + 2 H2O + 2 Oxidized adrenal ferredoxin
- MetaCyc: (20R,22R)-dihydroxycholesterol + dioxygen + 2 a reduced  adrenodoxin + 2 H+ => pregnenolone + 4-methylpentanal + 2 an oxidized adrenodoxin + 2 H2O
- ModelSEED: O2 + 2 H+ + 20alpha,22beta-Dihydroxycholesterol + 2 Reduced adrenodoxin = 2 H2O + Pregnenolone + Isohexanal + 2 Oxidized adrenodoxin
- ModelSEED: O2 + 2 H+ + 20alpha,22beta-Dihydroxycholesterol + 2 Reduced-adrenal-ferredoxins = 2 H2O + Pregnenolone + Isohexanal + 2 Oxidized-adrenal-ferredoxins

Names: 20alpha,22beta-dihydroxycholesterol,ferredoxin:oxygen oxidoreductase (side-chain-cleaving); 20alpha,22beta-Dihydroxycholesterol,ferredoxin:oxygen oxidoreductase (side-chain-cleaving); R03933; cholesterol monooxygenase (side-chain-cleaving)
EC numbers: 1.14.15.6 (cholesterol monooxygenase (side-chain-cleaving))
Source identifiers: KEGG R03933, MetaCyc RXN66-339, ModelSEED rxn11583, ModelSEED rxn42244
MetaNetX MNXR108536
